Category: Different brain areas
Organism: Homo sapiens
Source: UniProt tissue, tissue

Members (3):
- ALDH9A1, DSEL, ZNF131